Pathway: NAD(+) biosynthesis
Organism: Mycobacterium bovis (strain ATCC BAA-935 / AF2122/97)

Class: Cofactor biosynthesis

Sub-pathway: deamido-NAD(+) from nicotinate D-ribonucleotide
Step 1 of 1: Probable nicotinate-nucleotide adenylyltransferase, gene nadD (BQ2027_MB2444C), UniProt Q7TYM1, EC 2.7.7.18
  nicotinate beta-D-ribonucleotide + ATP + H(+) = deamido-NAD(+) + diphosphate [RHEA:22860]
  Evidence for the pathway: by sequence model

Sub-pathway: NAD(+) from deamido-NAD(+) (L-Gln route)
Step 1 of 1: Glutamine-dependent NAD(+) synthetase, gene nadE (BQ2027_MB2464C), UniProt P0A5L7, EC 6.3.5.1
  deamido-NAD(+) + L-glutamine + ATP + H2O = L-glutamate + AMP + diphosphate + NAD(+) + H(+) [RHEA:24384]
  Evidence for the pathway: by sequence model

Sub-pathway: iminoaspartate from L-aspartate (oxidase route)
Step 1 of 1: L-aspartate oxidase, gene nadB (BQ2027_MB1621), UniProt P65500, EC 1.4.3.16
  L-aspartate + O2 => iminosuccinate + H2O2 [RHEA:25876]
  Cofactors: FAD
  Location: Cytoplasm
  Function: Catalyzes the oxidation of L-aspartate to iminoaspartate, the first step in the de novo biosynthesis of NAD(+).
  Evidence for the pathway: by similarity

Sub-pathway: quinolinate from iminoaspartate
Step 1 of 1: Quinolinate synthase, gene nadA (BQ2027_MB1620), UniProt P65498, EC 2.5.1.72
  iminosuccinate + dihydroxyacetone phosphate => quinolinate + phosphate + 2 H2O + H(+) [RHEA:25888]
  Cofactors: [4Fe-4S] cluster
  Location: Cytoplasm
  Evidence for the pathway: by sequence model
